Organism: Homo sapiens

Regulation collected from pathway and interaction resources:
1. AR (Androgen receptor) regulates transcription of [this gene product] [HTRIdb; PMID 20610535]
2. ETS1 (Protein C-ets-1) induces transcription of [this gene product] [TRRUST, DoRothEA confidence D; PMID 11822868]

Intercellular roles and location: cell surface, transmembrane, transmembrane predicted

Target: TMEM158
Identifier: Q8WZ71
Protein name: Transmembrane protein 158